CWF19L1 (Homo sapiens): relations recorded in Comparative Toxicogenomics Database
Pathway Commons computed the links between genes from records about chemicals. Many just mean that two genes share a chemical or a treatment in the cited papers.

CWF19L1 has its expression controlled by INS [PMID 28628672].
CWF19L1 has its state changed by AQP7 [PMID 11972053, 32406909]; AQP9 [PMID 11972053, 19341753, 32406909]; AS3MT [PMID 28537708, 32406909]; CTSL [PMID 23968587, 32406909]; GSTO1 [PMID 16930657, 32406909]; OGA; PNP [PMID 12928150, 19248796, 32406909]; SLCO1B1 [PMID 16479312, 32406909].
CWF19L1 is affected by 3-isobutyl-1-methyl-7H-xanthine [PMID 28628672]; Arsenic Trioxide [PMID 20458559]; Lactic Acid [PMID 30851411]; Resveratrol [PMID 23557933]; arsenite(3-) [PMID 32406909]; atrazine [PMID 22378314]; bisphenol A [PMID 25181051, 29275510]; bisphenol F [PMID 28628672]; bortezomib [PMID 20977926]; cadmium atom [PMID 35301059]; copper(II) sulfate [PMID 19549813]; dexamethasone [PMID 28628672]; dicrotophos [PMID 28302478]; doxorubicin [PMID 29803840]; enzyme inhibitor [PMID 23301498]; indometacin [PMID 28628672]; ivermectin [PMID 32959892]; lead(0) [PMID 31636367].
CWF19L1 is in a complex with G3BP1.